GNRH1 (Homo sapiens): relations recorded in Comparative Toxicogenomics Database
This database curates links between chemicals and genes. Its gene-to-gene pairs are inferred by rule, often only because both genes are linked to the same chemical, so the cited papers may not show a direct effect.

GNRH1 catalyses a step that precedes the step catalysed by AGT [PMID 19261682, 28235592]; AKR1C2 [PMID 11158055, 19261682]; AKR1C3 [PMID 19010312, 19261682, 20036328, 25463305]; AKR1C4 [PMID 11158055, 19261682]; AKR1D1 [PMID 18624455, 19261682]; CGA [PMID 18401014, 19228890, 19261682, 19603415, 20610540, 25016925 and 3 more]; CXCL8 [PMID 15780010, 19261682]; FSHB [PMID 15967414, 16837613, 17954979, 19228890, 19261682, 20660033 and 2 more]; INHBA [PMID 19261682, 20660033]; LHB [PMID 15525572, 15967414, 16303614, 16522735, 17379658, 17760987 and 8 more]; SRD5A1 [PMID 19261682, 23183084, 25463305]; TGFB1 [PMID 18635743, 19261682].
GNRH1 changes the state of ABCG5 [PMID 17055487, 19261682]; ABCG8 [PMID 17055487, 19261682]; AHR [PMID 10478797, 19261682]; AR [PMID 12676605, 17021048, 17804755, 19261682, 20438827]; BID [PMID 19261682, 22615136, 23482746]; CASP3 [PMID 19261682, 23482746]; CDK2 [PMID 18850315, 19261682]; CDKN1A [PMID 18850315, 19261682]; CDKN1B [PMID 18850315, 19261682]; CGB3 [PMID 19261682]; CGB5 [PMID 19261682]; CGB8 [PMID 19261682]; CHRNA4 [PMID 11517245, 19261682]; CHRNB2 [PMID 11517245, 19261682]; CRH [PMID 19261682, 20702571]; CRHR1 [PMID 19261682, 20702571]; CYP17A1 [PMID 14522586, 19261682]; CYP2C9 [PMID 19261682, 21768169]; EDN1 [PMID 19261682, 21795739]; ESR2 [PMID 19261682, 19913605]; FOXO1 [PMID 19261682, 21768169]; G6PC1 [PMID 19261682, 21768169]; GH1 [PMID 15772906, 19261682]; HNF4A [PMID 19261682, 21768169]; HSD17B10 [PMID 19261682, 25526675].
GNRH1 changes the state of IGF1 [PMID 15809018, 19261682]; IGFBP1 [PMID 19261682, 20085912, 26604029]; IGFBP2 [PMID 15809018, 19261682]; IGFBP3 [PMID 15809018, 19261682]; IL11 [PMID 19261682, 20074812]; IL12A [PMID 19261682, 20130130]; IL12B [PMID 19261682, 20130130]; IL6 [PMID 16134523, 17000234, 19261682, 22546503]; INHBA [PMID 17636213, 19261682]; LEP [PMID 16048798, 19261682]; LHB; MMP3 [PMID 16009159, 19261682]; MMP7 [PMID 16009159, 19261682]; NCOA1 [PMID 19261682, 21768169]; NR1I2 [PMID 14613717, 16054614, 19261682, 21291553]; NR1I3 [PMID 19261682, 21768169]; NR3C1 [PMID 16507850, 17509631, 18060946, 19261682]; ORM1 [PMID 8946472, 16901474, 19261682]; ORM2 [PMID 8946472, 19261682]; PCK1 [PMID 19261682, 21768169]; PGR [PMID 1544902, 4375319, 7414049, 14579009, 14667981, 15189034 and 9 more]; PRL [PMID 19261682, 20074812, 26604029, 32004626]; PTK2 [PMID 19261682, 21933904, 23482746]; SHBG [PMID 19261682, 25349334]; TGFB1 [PMID 16403803, 19261682].
GNRH1 changes the state of VEGFA [PMID 16888808, 19261682].
GNRH1 controls production of progesterone [PMID 19261682].
GNRH1 has its state changed by ADCYAP1 [PMID 10566683, 19926922]; ADCYAP1R1 [PMID 10566683, 19926922]; ADIPOQ [PMID 10566683, 19081562]; AKR1C3 [PMID 10566683, 19010312, 20036328]; AKR1C4 [PMID 10566683, 21570127]; BMP15 [PMID 10566683, 22366471]; BMP2 [PMID 10566683, 20639315, 23313114]; CGA [PMID 10566683, 19501113, 20378682, 20926582, 22451503]; CGB3 [PMID 8263139, 10566683, 16085667, 18191855, 18832102, 19368227 and 13 more]; CGB5 [PMID 8263139, 10566683, 16085667, 18191855, 18832102, 19368227 and 13 more]; CGB8 [PMID 8263139, 10566683, 16085667, 18191855, 18832102, 19368227 and 13 more]; COMT [PMID 10566683, 15288375]; CRH [PMID 10566683, 17170093]; CX3CL1 [PMID 10566683, 18292196]; CYP11A1 [PMID 10566683, 11502818, 15819722]; CYP19A1 [PMID 9435150, 10566683, 16024248, 16030167, 16054388, 16569475 and 4 more]; CYP1A1 [PMID 10566683, 31374317]; CYP2C19 [PMID 9714305, 10566683]; ESR1 [PMID 10566683, 16061840]; ESRRA [PMID 10566683, 20351196]; F2 [PMID 10566683, 22207716]; F2R [PMID 10566683, 22207716]; F2RL3 [PMID 10566683, 22207716]; FGF8 [PMID 10566683]; FGF9 [PMID 10566683, 22798350, 22872763].
GNRH1 has its state changed by FSHB [PMID 8263139, 10566683, 17028438, 17099214, 17656051, 18325989 and 23 more]; GDF9 [PMID 10566683, 22366471]; GSTA1 [PMID 10566683, 23650189]; GSTA3 [PMID 10566683, 18426392, 23650189]; HSD17B1 [PMID 10566683, 16054388, 18855374]; HSD17B12 [PMID 10566683, 16166196, 17280614, 17641292]; HSD17B2 [PMID 10566683, 16054388]; HSD17B4 [PMID 10566683, 16054388]; HSD17B7 [PMID 10566683, 16054388]; HSD3B1 [PMID 10566683, 16054388]; IGF1 [PMID 10566683, 17656051, 19081562, 21239528, 21315524, 21885231 and 4 more]; IGF2 [PMID 10566683, 24055520]; LEP [PMID 10566683, 19849856]; LEPR [PMID 10566683, 19849856]; LHB [PMID 8263139, 10566683, 16740971, 17154301, 19394185, 19617652 and 9 more]; NAMPT [PMID 10566683, 23315983]; NOG [PMID 10566683, 20639315]; NR5A1 [PMID 10566683, 20045459]; PAEP [PMID 10566683, 15852231]; PAPPA [PMID 10566683, 20130263]; POMC [PMID 10566683, 19489000, 21332028]; PRL [PMID 2943108, 10566683, 12650681]; RAD50 [PMID 10566683, 21520325]; SMAD2 [PMID 10566683]; SMAD3 [PMID 10566683].
GNRH1 has its state changed by SULT1E1 [PMID 10566683]; TGFB1 [PMID 10566683, 18511507, 18635743]; TNF [PMID 10566683, 16030167, 16891052, 19092986]; VIP [PMID 10566683, 19926922].
GNRH1 is affected by (-)-epigallocatechin 3-gallate [PMID 22079256]; 17beta-estradiol [PMID 9588692, 10537130, 10566683, 17054466, 22497783, 31614463]; DDT [PMID 16329587]; Mercury [PMID 16823088]; atrazine [PMID 22378314]; bifenthrin [PMID 24938463]; bisphenol A [PMID 20621667, 22497783, 23185968, 23554804, 27384303, 31715268 and 3 more]; carvone [PMID 10566683]; cisplatin [PMID 27594783]; clomiphene [PMID 17054466]; hexachlorocyclohexane [PMID 16329587]; hydrogen peroxide [PMID 20044591]; lipopolysaccharide [PMID 35953652]; ochratoxin A [PMID 22124623, 24356939]; potassium chromate [PMID 22079256]; progesterone [PMID 10566683]; propofol [PMID 35953652]; raloxifene hydrochloride [PMID 17054466]; sevoflurane [PMID 35953652]; tamoxifen [PMID 3299987, 10566683]; tris(2-butoxyethyl) phosphate [PMID 29024780]; valproic acid [PMID 23179753, 24383497].